Organism: Acidithiobacillus ferrooxidans (strain ATCC 23270 / DSM 14882 / CIP 104768 / NCIMB 8455) (Ferrobacillus ferrooxidans (strain ATCC 23270))

Sub-pathway: L-leucine from 3-methyl-2-oxobutanoate
Step 2 of 4: 3-isopropylmalate dehydratase large subunit, gene leuC (AFE_0624), UniProt B7J5E0, EC 4.2.1.33
  (2R,3S)-3-isopropylmalate = (2S)-2-isopropylmalate [RHEA:32287]
  Cofactors: [4Fe-4S] cluster
  Function: Catalyzes the isomerization between 2-isopropylmalate and 3-isopropylmalate, via the formation of 2-isopropylmaleate.
  Evidence for the pathway: by sequence model
Step 2 of 4: 3-isopropylmalate dehydratase small subunit, gene leuD (AFE_0626), UniProt B7J5S3, EC 4.2.1.33
  (2R,3S)-3-isopropylmalate = (2S)-2-isopropylmalate [RHEA:32287]
  Function: Catalyzes the isomerization between 2-isopropylmalate and 3-isopropylmalate, via the formation of 2-isopropylmaleate.
  Evidence for the pathway: by sequence model

Pathway: L-leucine biosynthesis (amino-acid biosynthesis) in Acidithiobacillus ferrooxidans (strain ATCC 23270 / DSM 14882 / CIP 104768 / NCIMB 8455) (Ferrobacillus ferrooxidans (strain ATCC 23270)).
